Methamphetamine (part 1 of 4)
Rattus norvegicus, Comparative Toxicogenomics Database, MeSH D008694

Methamphetamine results in increased expression of mRNA:
- Abra, Adamts9, Add2, Ahsa2, Ampd1, Apold1, Arih1, Arl5b, Atf3, Atf4, Atf6, Bcl2l15, Bcl6, Braf, Btaf1, Btg2, Hdip1, C2cd2, C3h11orf96, Cacnb4, Cacybp, Calhm2, Casp2, Cbll1, Ccdc116, Ccdc117, Ccl4, Ccn1, Ccnl1, Cdc42ep3, Cdk6, Cdkn1a, Cdr2, Cebpb, Cert1, Cggbp1, Chordc1, Chrnb1, Chrne, Cited2, Clip1, Clvs2, Cnot6l, Coq10b, Creld2, Crem, Crh, Crkl, Cryab, Ctrl, Cux1, Cwc25, Dad1, Ddit4, Dis3, Dmkn, Dnaaf2, Dnaja1, Dnaja4, Dnajb1, Dnajb4, Dnajb5, Dnajc3, Dok3, Dusp11, Dusp14, Dusp5, Efnb1, Egr4, Eif1a, Elp1, Errfi1, Fblim1, Fbxo28, Fbxo33, Fgf2, Fgf4, Fmo2, Fos, Fosl1, Ftcd, Gabrr3, Gadd45b, Gadd45g, Gatad2b, Gch1, Gdf15, Gem, Golph3, Gpr19, Gpr4, Gpr65, H4c8, Herpud1, Hes1, Hmga1, Hmox1, Hsf2bp, Hsp90aa1, Hspa5, Hspb1, Hspb8, Htr1f, Hycc2, Ier2, Il1a, Iqcf1, Irak2, Irs3, Kcnj14, Kctd14, Kdm6b, Klf10, Klf5, Klf6, Klhl15, Kpna4, Lgr4, Lrig3, Lrrc8c, Maff, Mafk, Manf, Map2k3, Map3k7, Mc4r, Mcl1, Mindy2, Myc, N4bp1, Nab2, Ndst3, Necab1, Nfatc3, Nfe2l2, Nfil3, Nhlrc2, Nmu, Noct, Npas4, Nptx2, Nr4a2, Nr4a3, Nts, Nup210l, Or1o11c, Oxgr1, P4ha1, P4ha2, Pawr (PMID 19564919)
- Pcsk1, Pdia4, Pdk4, Pdlim7, Pdp1, Pdxk, Per1, Per2, Phf13, Pik3r6, Pkp2, Pla1a, Plagl1, Plat, Plekhf1, Plk3, Plscr2, Pmepa1, Ppip5k2, Ppm1d, Ppp1r15a, Pptc7, Prickle3, Prkd2, Prkx, Prok2, Prr5l, Pten, Pvr, Rab30, Rasd1, Rasl11a, Rem2, Rgs1, Rhod, Rims2, Ripor2, Rlf, Scg2, Scrt2, Sec24a, Sertad1, Sgk1, Siah2, Sik1, Slc25a25, Slc39a12, Slc5a3, Smad3, Sorcs3, Spag9, Spred1, Sstr2, Steap1, Sv2c, Swt1, Syt10, Tent5a, Timp1, Tmem252, Tmtc3, Tmx1, Tnfrsf12a, Tnpo1, Tsc22d3, Ttc39b, Ttll12, Uba2, Upp1, Uspl1, Vgf, Vps37b, Xbp1, Xrn1, Ybx1, Zfand2a, Zfp189, Zfp287, Zfp354a, Zfp36, Zfp36l1, Zfp949 (PMID 19564919)
- Acox3, Akr1c14, Ar, Arnt2, Asic3, Cdk1, Cdkn2b, Cpz, Cyp4a8, Ddit3, Dspp, Egr2, Fas, Faslg, Gabrg3, Gfap, Gfra2, Gja5, Gstm7, Hcn4, Homer1, Junb, Kcne1, Kcnj5, Nr4a1, Nxph3, Oprm1, Psg19, Ptgs2, Slc17a1, Slc6a8, Smc3, Socs3, Tac1, Tas2r119, Tgfbr2, Tle3, Tnni1, Vegfa (PMID 15644446)
- Acsl5, Apex2, Arg2, Ca5b, Casp3, Casp4, Clic4, Clpx, Cs, Ctnnb1, Cyb5b, Cycs, Cyp11a1, Ddx10, Dio2, Dut, Fkbp4, Gabpa, Hspa9, Lactb, Maoa, Mapk1, Mrpl12, Mrpl32, Mrpl41, Mrpl53, Ndufa5, Ndufb6, Nnt, Penk, Prdx5, Prkce, St13, Stip1, Tk2 (PMID 19149911)
- Abo2, Ccl12, Cidea, Col10a1, Csn1s1, Dydc2, Evc2, Foxe1, Gbgt1, Krt80, Mageb3, Mcc, Or51f1f, Or6b13, Ovch2, Paip1, Pgbd5, Ppp1r1b, Prl5a2, Prr14l, Psat1, Rtn4rl1, Saxo1, Shisa2, Spmip11, Sult2a2, Tex13b, Tfap2a, Trnp1 (PMID 28341135)
- Ablim1, Atp6v0e2, Bst2, Cav1, Cd151, Cdh5, Copb2, Csf1r, Cxcl12, Dis3l2, Eml1, Epas1, F11r, Flt1, Itm2a, Nefm, Nherf2, Pdgfb, Rgs5, RT1-CE16, RT1-T24-4, Selenop, Slc7a5, Slco1c1, Spock2, Vwf, Vxn (PMID 32035215)
- Bmal1, Cacna1c, Creb3l1, Cry2, Dbp, Dgat2, Dhcr24, Lipe, Npas2, Per3, Scn5a, Thbs3 (PMID 35863504)
- Gria2, Gria3, Grin1, Grin2a, Grin2b, Grm1, Grm3, Grm5, Slc1a2, Slc1a3 (PMID 18419818)
- Casp12, Chac1, Gas5, Mcoln3, Mthfd2, Sesn2, Slc7a11, Stc2 (PMID 28619521)
- Atp2a1, Dnai1, Map1lc3b, Rab7a, Snap29, Vamp8 (PMID 34374793)
- Atg14, Atg16l1, Atg2a, Atg5 (PMID 32676729)
- Dusp1, Dusp6 (PMID 11701771)
- Edn3, Tgfb2 (PMID 36914120)
- Eif4g2, Jun (PMID 10336889)
- Il1b, Il6 (PMID 20374443)
- Sult1a1, Sult2a1 (PMID 23026138)
- Arc (PMID 11085305)
- Dnmt1 (PMID 17254711)
- Egr1 (PMID 11754491)
- Gad2 (PMID 15601951)
- Igfbp5 (PMID 25127757)
- Kcna3 (PMID 24533129)
- Pdyn (PMID 20298714)
- Rgs2 (PMID 10098858)
- Sqstm1 (PMID 30450033)
- Tnf (PMID 14999072)
- Ubc (PMID 24042092)

Methamphetamine results in decreased expression of mRNA:
- Abcc6, Abcd4, Abcg2, Acot1, Adck2, Adck5, Adora3, Adpgk, Agmat, Alg1, Amdhd2, Angel1, Ankrd16, Ankrd44, Aplnr, Arl14ep, Asl, Atp6v1c2, Aurkc, B3galt4, Bspry, C10h16orf89, C15h8orf58, C1ql1, C1qtnf7, Miso1, C4bpb, C5h1orf210, C8g, Ca4, Carhsp1, Cbx8, Cc2d1b, Ccl5, Ccr5, Cdhr2, Cdk10, Cdpf1, Cep95, Chtf18, Cirbp, Cited4, Cldn5, Cmtm8, Cntn2, Col3a1, Crispld1, Csrp2, Cul2, Cx3cr1, Cyp2j10, Cyp2t1, Cyp4f4, Cyyr1, Czib, Ddx52, Dipk1a, Dnah1, Dnal4, Dnase1, Dolk, Dux4, Egfl7, Egflam, Epcam, Exoc7, Faah, Fah, Fam110a, Fank1, Fbxl4, Fjx1, C1h19orf48, Gal, Galk1, Garin5a, Drc4, Gfra4, Gipc3, Gja4, Gli1, Gm2a, Gpr150, Gtpbp10, Gtsf2, Hes5, Hr, Hrc, Hscb, Hsd3b7, Hspa12b, Icam2, Idnk, Ifitm6, Ift70a1, Ift80, Impg1, Itm2a, Jaml, Kif15, Klhdc9, Kntc1, L3mbtl1, Lgals9, Lgi3, Lpxn, Lrrc28, Ltbp1, Ltc4s, Ltk, Lurap1, Lyrm9, Marveld1, Mastl, Mcam, Mcm8, Med29, Meltf, Slc75a1, Mn1, Mpg, Mppe1, Mus81, Mutyh, Myt1, Ndst2, Neurl2, Nfatc4, Nherf2, Nkx2-6, Nkx6-2, Notum, Nrm, Nthl1, Obsl1, Ogg1, Olr59, Oma1, Or14j3d, P2rx4, P2rx6, Padi6, Pcgf6, Pclaf, Pcyox1l, Pde8a, Pemt, Pgap6, Phkg1, Pik3r5 (PMID 19564919)
- Plekhj1, Poll, Polr3e, Ppp1r14a, Prom1, Pth1r, Pusl1, Pycard, Qprt, Rab3d, Rabif, Rad52, Ramp2, Rassf9, Rbm3, Rbm43, Rhbdf1, Rig1, Ripply2, Rnf113a1, Rnf31, Rpusd3, Rwdd3, S100a11, Sarm1, Sars2, Scarf2, Serpinb9, Sfi1, Sfrp2, Sh3d19, Sigirr, Six4, Slc16a11, Slc16a13, Slc22a13, Slc25a35, Slc29a3, Slc35b2, Slc38a5, Slc39a3, Slc40a1, Slc66a1, Slc6a13, Slco2b1, Sox17, Sox18, Spaca9, Spag8, Spata6l, St8sia6, Stra6, Strada, Syt2, Syt3, Tas1r1, Tdh, Tdrp, Tecta, Terf1, Thada, Thsd1, Tie1, Tlr2, Tmem123, NEWGENE_1311937, Tmem150a, Tmem177, Tmem18, Tmem63a, Toe1, Trem2, Ttk, Ttll9, Utp18, Vom2r31, Zbtb40, Zc3h6, Zfp324, Zfp414, Zfp688, Zfyve16, Zic2, Zmynd12 (PMID 19564919)
- Bard1, Bub1b, Ccna2, Ccnb1, Ccnb2, Cdca3, Cdk1, Cenph, Cenpq, Cenpw, Cep72, Ckap2, Depdc1, Diaph3, Ect2, Kif20a, Knstrn, Ncapg, Ndc80, Nuf2, Pbk, Pimreg, Rrm2, Shcbp1, Ska1, Spc25, Top2a, Ube2c, Ube2t (PMID 28341135)
- Aldh2, Ampd3, Cbr1, Epor, Fas, Grm3, Hpca, Hras, Htr2b, Il10, Pnlip, Podxl, Ppia, Ppp1r9a, Prp2l1, Psma5, Rasgrp1, Rpl30, Rps27a, Rps6, Srpx, Stat6, Vcsa2 (PMID 15644446)
- Ano3, Apoa2, Ca11, Ccdc57, Clasrp, Crabp1, Dgkb, Dmkn, Grin2b, Hba-a3, Junb, Mt1a, Nek10, Nr4a1, Pcp4, Rplp2, Rps6kb2, Sap18, Tmem91, Zcchc12 (PMID 32035215)
- Aanat, Atp1a1, Atp2a2, Ccna1, Ccnd1, Cry1, Cyp27a1, Ddx21, Dlst, Gcsh, Gls, Got2, Gpt, Gsta3, Inha, Mif, Mrpl43, Qars1, Timm17b (PMID 19149911)
- Abca1, Abcg1, Kcnip2, Mir150, Mir320a, Mir326, Mir331, Mir339, Mir423, Nampt, Pak6, Per2, Polr3gl, Rorc, Spag1 (PMID 35863504)
- Apod, Calb2, Enpp6, Fst, Gpr17, Id3, Lypd1, Mki67, Pdgfra, Scrg1 (PMID 28619521)
- Hdac10, Hdac11, Hdac6, Hdac8, Hdac9, Sirt2, Sirt5, Sirt6 (PMID 25452209)
- Dctn1, Stx17 (PMID 34374793)
- Dnmt1 (PMID 17254711)
- Hmbs (PMID 24042092)
- Map2 (PMID 17407499)
- Thra (PMID 35301009)
- Uba1 (PMID 18299792)

Methamphetamine results in increased expression of protein:
- Aco1, Aco2, Aldoc, Arhgdia, Ca1, Ckb, Cplx1, Cplx2, Crym, Dld, Dpysl5, Eno2, Glo1, Hspa1a, Hspa8, Lzic, Map1a, Map2k1, Ndufv2, Pdhb, Pebp1, Phb1, Pkm, Prdx2, Rabep1, Rabif, Sncb, Syn2, Tagln3, Tubb5, Uchl1 (PMID 19826936)
- Acta2, Bmal1, Klf15, Nppb, Sirt1, Tgfb1, Tnni3 (PMID 35863504)
- Il1b, Il6, Myd88, Rela, Tlr4, Traf6 (PMID 30450033)
- Agt, Agtr1a, Dlg4, Plcb1, Syp (PMID 33421459)
- Faslg, Ppp3ca, Ppp3cb, Ppp3r2 (PMID 15644446)
- Lamp1, Rab5a, Rab7a, Sqstm1 (PMID 34374793)
- Atf3, Atf4, Hmox1 (PMID 19564919)
- Atf6, Ddit3, Hspa5 (PMID 28070110)
- Atg5, Pten, Tp53 (PMID 32035215)
- Cdkn1a, Cdkn2a, Glb1 (PMID 36914120)
- Atf6b, Bcl2l11 (PMID 34214594)
- Becn1, Ddit4 (PMID 26825372)
- Casp12, Cd3d (PMID 29705343)
- Cebpb, Trib3 (PMID 31059759)
- Cidea, Foxe1 (PMID 28341135)
- Gria2, Grm5 (PMID 23711322)
- Sult1a1, Sult2a1 (PMID 23026138)
- Bace1 (PMID 30367931)
- Bax (PMID 19149911)
- Bbc3 (PMID 26524635)
- Bdnf (PMID 27373168)
- Fos (PMID 10731628)
- Gfap (PMID 10773198)
- Hspb1 (PMID 12684743)
- Igfbp5 (PMID 25127757)
- Kcna3 (PMID 24533129)
- Kcnb1 (PMID 29297590)
- Slc6a3 (PMID 15986185)
- Snca (PMID 17904249)
- Snx27 (PMID 12740601)
- Tnf (PMID 14999072)
- Vegfa (PMID 35975811)

Methamphetamine results in decreased expression of protein:
- Actb, Actg1, Ak1, Anxa3, Atp5f1b, Atp6v1b2, Bin1, Cct2, Cct5, Crk, Dlat, Dlst, Dpysl3, Eno1, Gda, Gdi1, Gnb1, Gnb2, Gnb3, Hspd1, Idh3a, Ivd, Pacsin1, Pcmt1, Pdha1, Pdia3, Pgk1, Phgdh, Psma1, Psma2, Psmc3, Septin3, Septin5, Sh3gl1, Sh3gl2, Stip1, Tuba1b, Tubb2a, Tubb4b, Tufm, Vdac1, Vdac2 (PMID 19826936)
- Ccna2, Ccnb1, Ccnb2, Ccne1, Cdca3, Cdk1, Rrm2, Top2a (PMID 28341135)
- Cp, F2, Il10 (PMID 37729970)
- Dbh, Prkn (PMID 28661099)
- Dctn1, Stx17 (PMID 34374793)
- Gap43, Syp (PMID 19409439)
- Myh6, Myh7 (PMID 35863504)
- Slc6a3, Slc6a4 (PMID 15900317)
- ABCB1 (PMID 28223141)
- Atp5pd (PMID 17904249)
- Bcl2 (PMID 15276877)
- Bdnf (PMID 30742852)
- Drd1 (PMID 19444617)
- Drd2 (PMID 2891082)
- Map2 (PMID 17407499)
- Mbp (PMID 16842764)
- Npy (PMID 17910739)
- Slc18a2 (PMID 17683483)
- Th (PMID 10773198)

Methamphetamine affects the expression of mRNA:
- Avp, Bhmt2, Cep104, Hcrt, Krt7, Lratd1, Mylk, Oxt, Pard6g, Pitx3, Pmch, Prg4, Rnf225, Rtp1 (PMID 19564919)
- Dbp, Dnah6 (PMID 35863504)
- Gria1 (PMID 18419818)
- Nr3c1 (PMID 17254711)
- Rgs4 (PMID 19126440)
- Th (PMID 24042092)

Methamphetamine affects the expression of protein:
- Cstb, Ddah1, Ddt, Fabp7, Gmfb, Grb2, Mtpn, Ncald, Ndufs8, Pfn2, Ppp3r1, Sod1, Stmn1, Ube2n (PMID 17904249)
- Dpysl2, Hspa5, Tpi1 (PMID 19826936)
- Gfap, Mbp (PMID 17262233)

Methamphetamine results in increased phosphorylation of protein:
- Eif2ak3, Mapt (PMID 29705343)
- Akt1 (PMID 32035215)
- Becn1 (PMID 32676729)
- Eif2s1 (PMID 28070110)
- Foxo3 (PMID 35863504)
- Ncf1 (PMID 27565679)
- Nos3 (PMID 35975811)
- Rela (PMID 36914120)
- Tsc2 (PMID 31059759)

Methamphetamine affects the localization of protein:
- Ctsd, Lamp2 (PMID 17105920)
- Ddit3, Foxo3 (PMID 34214594)
- Nfatc3, Nfatc4 (PMID 15644446)
- Nfe2l2 (PMID 19564919)
- Slc18a2 (PMID 17683483)

Methamphetamine results in decreased phosphorylation of protein:
- Akt1, Foxo3 (PMID 34214594)
- Creb1 (PMID 32162539)
- Gsk3b (PMID 30367931)
- Mtor (PMID 23041169)
- Rps6kb1 (PMID 34374793)

Methamphetamine results in increased cleavage of protein:
- Casp6, Casp9 (PMID 32676729)
- Akt1 (PMID 34214594)
- Casp12 (PMID 28070110)
- Casp3 (PMID 19442829)
- Parp1 (PMID 25631491)

Methamphetamine results in increased activity of protein:
- Casp3, Parp1 (PMID 25127757)
- Drd2, Drd3 (PMID 19046384)
- Cat (PMID 19948197)
- Ctsb (PMID 34374793)

Methamphetamine results in increased expression of protein modified form:
- Casp3, Parp1 (PMID 26825372)
- Eif2ak3, Ern1 (PMID 28070110)
- Nppb (PMID 35863504)

Methamphetamine results in decreased activity of protein:
- Cat (PMID 23041169)
- Gsr (PMID 30742852)
- Slc18a2 (PMID 17683483)
- Slc6a3 (PMID 11032899)
- Th (PMID 2579200)

Methamphetamine results in increased secretion of protein:
- Il6, Tnf (PMID 24533129)
- App (PMID 30367931)

Methamphetamine results in increased expression of protein alternative form:
- Casp4 (PMID 25631491)
- Homer1 (PMID 17630046)
- Xbp1 (PMID 34214594)

Methamphetamine results in increased expression of mRNA alternative form:
- Homer1 (PMID 17630046)
- Snx27 (PMID 12740601)
- Xbp1 (PMID 28070110)

Methamphetamine affects the localization of mRNA:
- Aldoc, Uba1 (PMID 18299792)

Methamphetamine results in decreased cleavage of protein:
- Casp3, Parp1 (PMID 26524635)

Methamphetamine affects the activity of protein:
- Drd1, Drd2 (PMID 18489579)

Methamphetamine affects the expression of mRNA alternative form:
- Bcl2l1 (PMID 10336889)

Methamphetamine affects the phosphorylation of protein:
- Gsk3b (PMID 35863504)

Methamphetamine results in decreased expression of protein alternative form:
- Ptpn5 (PMID 23711322)

Methamphetamine results in increased nitrosation of protein:
- Slc18a2 (PMID 17683483)

Methamphetamine results in increased expression of:
- Ulk1 (PMID 32676729)

Interactions in context:
- Lithium inhibits the reaction [Methamphetamine results in decreased expression of AANAT mRNA] (PMID 19149911)
- Valproic Acid inhibits the reaction [Methamphetamine results in decreased expression of AANAT mRNA] (PMID 19149911)
- Melatonin inhibits the reaction [Methamphetamine results in decreased expression of ABCB1 protein] (PMID 28223141)
- [Methamphetamine co-treated with SCH 23390] results in decreased expression of ABCC6 mRNA (PMID 19564919)
- [Methamphetamine co-treated with SCH 23390] results in decreased expression of ABCD4 mRNA (PMID 19564919)
- [Methamphetamine co-treated with SCH 23390] results in decreased expression of ABCG2 mRNA (PMID 19564919)
- [Methamphetamine co-treated with SCH 23390] affects the expression of ABRA mRNA (PMID 19564919)
- [Methamphetamine co-treated with SCH 23390] results in decreased expression of ACOT1 mRNA (PMID 19564919)
- Lithium inhibits the reaction [Methamphetamine results in increased expression of ACSL5 mRNA] (PMID 19149911)
- [Methamphetamine co-treated with SCH 23390] results in increased expression of ADAMTS9 mRNA (PMID 19564919)
- [N(6)-cyclohexyladenosine binds to and results in increased activity of ADORA1 protein] promotes the reaction [Methamphetamine results in increased secretion of Dopamine] (PMID 11043458)
- [N(6)-cyclohexyladenosine binds to and results in increased activity of ADORA1 protein] which results in increased susceptibility to Methamphetamine (PMID 11043458)
- candesartan cilexetil promotes the reaction [Methamphetamine results in increased expression of AGT protein] (PMID 33421459)
- [Methamphetamine co-treated with SCH 23390] results in increased expression of AHSA2 mRNA (PMID 19564919)
- SCH 23390 inhibits the reaction [Methamphetamine results in increased expression of AHSA2 mRNA] (PMID 19564919)
- DDIT3 protein affects the reaction [Methamphetamine results in decreased phosphorylation of AKT1 protein] (PMID 34214594)
- Luteolin inhibits the reaction [Methamphetamine results in increased phosphorylation of AKT1 protein] (PMID 32035215)
- Metformin inhibits the reaction [Methamphetamine results in decreased expression of and results in decreased phosphorylation of AKT1 protein] (PMID 30742852)
- Methamphetamine results in decreased expression of and results in decreased phosphorylation of AKT1 protein (PMID 30742852)
- VEGFA protein affects the reaction [Methamphetamine results in increased phosphorylation of AKT1 protein] (PMID 35975811)
- 2,3,4,5-Tetrahydro-7,8-dihydroxy-1-phenyl-1H-3-benzazepine inhibits the reaction [Methamphetamine affects the localization of ALDOC mRNA] (PMID 18299792)
- [Methamphetamine co-treated with SCH 23390] results in decreased expression of ALG1 mRNA (PMID 19564919)
- [Methamphetamine co-treated with SCH 23390] results in decreased expression of ANKRD44 mRNA (PMID 19564919)
- [Methamphetamine co-treated with SCH 23390] results in decreased expression of APLNR mRNA (PMID 19564919)
- [Methamphetamine co-treated with SCH 23390] results in increased expression of APOLD1 mRNA (PMID 19564919)
- Methamphetamine results in increased expression of and results in increased cleavage of APP protein (PMID 30367931)
- CTAP octapeptide inhibits the reaction [Methamphetamine results in increased expression of ARC mRNA] (PMID 20298714)
- SCH 23390 inhibits the reaction [Methamphetamine results in increased expression of ARC mRNA] (PMID 11085305)
- Lithium inhibits the reaction [Methamphetamine results in increased expression of ARG2 mRNA] (PMID 19149911)
- Valproic Acid inhibits the reaction [Methamphetamine results in increased expression of ARG2 mRNA] (PMID 19149911)
- [Methamphetamine co-treated with SCH 23390] results in increased expression of ARL5B mRNA (PMID 19564919)
- [Methamphetamine co-treated with SCH 23390] results in increased expression of ATF3 mRNA (PMID 19564919)
- SCH 23390 inhibits the reaction [Methamphetamine results in increased expression of ATF3 mRNA] (PMID 19564919)
- SCH 23390 inhibits the reaction [Methamphetamine results in increased expression of ATF4 mRNA] (PMID 19564919)
- SCH 23390 inhibits the reaction [Methamphetamine results in increased expression of ATF4 protein] (PMID 19564919)
- Melatonin inhibits the reaction [Methamphetamine results in increased expression of ATF6 protein] (PMID 28070110)
- 4-phenylbutyric acid inhibits the reaction [Methamphetamine results in increased expression of ATF6B protein] (PMID 34214594)
- Luteolin inhibits the reaction [Methamphetamine results in increased expression of ATG5 protein] (PMID 32035215)
- Lithium inhibits the reaction [Methamphetamine results in decreased expression of ATP2A2 mRNA] (PMID 19149911)
- [Methamphetamine co-treated with SCH 23390] affects the expression of AVP mRNA (PMID 19564919)
- [Methamphetamine co-treated with SCH 23390] results in decreased expression of B3GALT4 mRNA (PMID 19564919)
- 4-phenylbutyric acid inhibits the reaction [Methamphetamine results in increased expression of BAX protein] (PMID 34214594)
- BBC3 protein affects the reaction [Methamphetamine results in increased expression of BAX protein] (PMID 26524635)
- CEBPB protein affects the reaction [Methamphetamine results in increased expression of BAX protein] (PMID 31059759)
- DDIT3 protein affects the reaction [Methamphetamine results in increased expression of BAX protein] (PMID 34214594)
- Lithium inhibits the reaction [Methamphetamine results in increased expression of BAX protein] (PMID 19149911)
- Luteolin inhibits the reaction [Methamphetamine results in increased expression of BAX protein] (PMID 32035215)
- Valproic Acid inhibits the reaction [Methamphetamine results in increased expression of BAX protein] (PMID 19149911)
- 4-phenylbutyric acid inhibits the reaction [Methamphetamine results in increased expression of BBC3 protein] (PMID 34214594)
- BBC3 protein affects the reaction [Methamphetamine results in decreased cleavage of CASP3 protein] (PMID 26524635)
- BBC3 protein affects the reaction [Methamphetamine results in decreased cleavage of PARP1 protein] (PMID 26524635)
- BBC3 protein affects the reaction [Methamphetamine results in decreased expression of BCL2 protein] (PMID 26524635)
- DDIT3 protein affects the reaction [Methamphetamine results in increased expression of BBC3 protein] (PMID 34214594)
- 4-phenylbutyric acid inhibits the reaction [Methamphetamine results in decreased expression of BCL2 protein] (PMID 34214594)
- bafilomycin A1 promotes the reaction [Methamphetamine results in decreased expression of BCL2 protein] (PMID 34374793)
- CEBPB protein affects the reaction [Methamphetamine results in decreased expression of BCL2 protein] (PMID 31059759)
- DDIT3 protein affects the reaction [Methamphetamine results in decreased expression of BCL2 protein] (PMID 34214594)
- GxTX-1E, Plesiophrictus guangxiensis inhibits the reaction [Methamphetamine results in decreased expression of BCL2 protein] (PMID 29297590)
- Lithium inhibits the reaction [Methamphetamine results in decreased expression of BCL2 protein] (PMID 19149911)
- Olanzapine inhibits the reaction [Methamphetamine results in decreased expression of BCL2 protein] (PMID 15276877)
- STX17 protein inhibits the reaction [Methamphetamine results in decreased expression of BCL2 protein] (PMID 34374793)
- Valproic Acid inhibits the reaction [Methamphetamine results in decreased expression of BCL2 protein] (PMID 19149911)
- 4-phenylbutyric acid inhibits the reaction [Methamphetamine results in increased expression of BCL2L11 protein] (PMID 34214594)
- DDIT3 protein affects the reaction [Methamphetamine results in increased expression of BCL2L11 protein] (PMID 34214594)
- [Methamphetamine co-treated with SCH 23390] results in increased expression of BCL2L15 mRNA (PMID 19564919)
- [Methamphetamine co-treated with SCH 23390] results in increased expression of BCL6 mRNA (PMID 19564919)
- gastrodin inhibits the reaction [Methamphetamine results in decreased expression of BDNF protein] (PMID 32162539)
- Metformin inhibits the reaction [Methamphetamine results in decreased expression of BDNF protein] (PMID 30742852)
- CEBPB protein affects the reaction [Methamphetamine results in increased expression of BECN1 protein] (PMID 31059759)
- DDIT4 protein promotes the reaction [Methamphetamine results in increased expression of BECN1 protein] (PMID 26825372)
- Luteolin inhibits the reaction [Methamphetamine results in increased expression of BECN1 protein] (PMID 32035215)
- [Methamphetamine co-treated with SCH 23390] affects the expression of BHMT2 mRNA (PMID 19564919)
- [Methamphetamine co-treated with SCH 23390] results in decreased expression of C10H16ORF89 mRNA (PMID 19564919)
- [Methamphetamine co-treated with SCH 23390] results in decreased expression of C15H8ORF58 mRNA (PMID 19564919)
- [Methamphetamine co-treated with SCH 23390] results in decreased expression of C1QTNF7 mRNA (PMID 19564919)
- [Methamphetamine co-treated with SCH 23390] results in decreased expression of C5H1ORF210 mRNA (PMID 19564919)
- [Methamphetamine co-treated with SCH 23390] results in decreased expression of CAR4 mRNA (PMID 19564919)
- Valproic Acid inhibits the reaction [Methamphetamine results in increased expression of CAR5B mRNA] (PMID 19149911)
- CDK5 protein affects the reaction [Methamphetamine results in increased expression of CASP12 protein] (PMID 29705343)
- Melatonin inhibits the reaction [Methamphetamine results in increased cleavage of CASP12 protein] (PMID 28070110)
- 2-(4-morpholino)ethyl-1-phenylcyclohexane-1-carboxylate inhibits the reaction [Methamphetamine results in increased cleavage of CASP3 protein] (PMID 29297590)
- 3-methyladenine promotes the reaction [Methamphetamine results in increased cleavage of CASP3 protein] (PMID 34374793)
- 4-phenylbutyric acid inhibits the reaction [Methamphetamine results in increased cleavage of CASP3 protein] (PMID 34214594)
- bafilomycin A1 promotes the reaction [Methamphetamine results in increased cleavage of CASP3 protein] (PMID 34374793)
- CASP4 protein alternative form affects the reaction [Methamphetamine results in increased cleavage of and results in increased activity of CASP3 protein] (PMID 25631491)
- CEBPB protein affects the reaction [Methamphetamine results in increased cleavage of CASP3 protein] (PMID 31059759)
- Chloroquine promotes the reaction [Methamphetamine results in increased cleavage of CASP3 protein] (PMID 34374793)
- DDIT3 protein affects the reaction [Methamphetamine results in increased cleavage of CASP3 protein] (PMID 34214594)
- DDIT4 protein promotes the reaction [Methamphetamine results in increased expression of CASP3 protein modified form] (PMID 26825372)
- diadenosine tetraphosphate inhibits the reaction [Methamphetamine results in increased cleavage of CASP3 protein] (PMID 19442829)
- GxTX-1E, Plesiophrictus guangxiensis inhibits the reaction [Methamphetamine results in increased cleavage of CASP3 protein] (PMID 29297590)
- IGFBP5 mutant form inhibits the reaction [Methamphetamine results in increased activity of CASP3 protein] (PMID 25127757)
- KN 93 inhibits the reaction [Methamphetamine results in increased cleavage of CASP3 protein] (PMID 26923100)
- Lactulose inhibits the reaction [Methamphetamine results in increased expression of CASP3 protein modified form] (PMID 30450033)
- Luteolin inhibits the reaction [Methamphetamine results in increased cleavage of CASP3 protein] (PMID 32035215)
- Methamphetamine results in increased cleavage of and results in increased activity of CASP3 protein (PMID 25631491)
- Nifedipine inhibits the reaction [Methamphetamine results in increased cleavage of CASP3 protein] (PMID 26923100)
- SB 203580 inhibits the reaction [Methamphetamine results in increased cleavage of CASP3 protein] (PMID 29297590)
- Sirolimus inhibits the reaction [Methamphetamine results in increased cleavage of CASP3 protein] (PMID 34374793)
- STX17 protein inhibits the reaction [Methamphetamine results in increased cleavage of CASP3 protein] (PMID 34374793)
- W 7 inhibits the reaction [Methamphetamine results in increased cleavage of CASP3 protein] (PMID 26923100)
- wedelolactone inhibits the reaction [Methamphetamine results in increased cleavage of and results in increased activity of CASP3 protein] (PMID 25631491)
- CASP4 protein alternative form affects the reaction [Methamphetamine results in increased cleavage of PARP1 protein] (PMID 25631491)
- Lithium inhibits the reaction [Methamphetamine results in increased expression of CASP4 mRNA] (PMID 19149911)
- Valproic Acid inhibits the reaction [Methamphetamine results in increased expression of CASP4 mRNA] (PMID 19149911)
- linalool inhibits the reaction [Methamphetamine results in decreased activity of CAT protein] (PMID 37729970)
- Taurine inhibits the reaction [Methamphetamine results in decreased activity of CAT protein] (PMID 23041169)
- [Methamphetamine co-treated with SCH 23390] results in decreased expression of CC2D1B mRNA (PMID 19564919)
- [Methamphetamine co-treated with SCH 23390] results in increased expression of CCDC117 mRNA (PMID 19564919)
- CCK protein modified form inhibits the reaction [Methamphetamine promotes the reaction [NCF1 protein binds to CYBB protein]] (PMID 27565679)
- CCK protein modified form inhibits the reaction [Methamphetamine results in increased phosphorylation of NCF1 protein] (PMID 27565679)
- [Methamphetamine co-treated with SCH 23390] results in increased expression of CCN1 mRNA (PMID 19564919)
- Lithium inhibits the reaction [Methamphetamine results in decreased expression of CCNA1 mRNA] (PMID 19149911)
